MNXR192890: reaction in the MetaNetX namespace

Reaction: [ClbG aminomalonyltransferase]-aminomalonyl-L-serine + a holo [ClbO polyketide synthase] = aminomalonyl-[ClbO polyketide synthase] + a [ClbG aminomalonyltransferase]-L-serine
Mass and charge balanced.

The same reaction in each source database:
- MetaCyc RXN-21129: [ClbG aminomalonyltransferase]-aminomalonyl-L-serine + a holo [ClbO polyketide synthase] => aminomalonyl-[ClbO polyketide synthase] + a [ClbG aminomalonyltransferase]-L-serine
